Participants:
- kaempferol [kaempferol oxoanion]: CHEBI:58573; formula C15H9O6, charge -1; SMILES O=c1c([O-])c(-c2ccc(O)cc2)oc2cc(O)cc(O)c12
- ATP [ATP(4−)]: CHEBI:30616; formula C10H12N5O13P3, charge -4; SMILES Nc1ncnc2c1ncn2[C@@H]1O[C@H](COP(=O)([O-])OP(=O)([O-])OP(=O)([O-])[O-])[C@@H](O)[C@H]1O
- H2O [water]: CHEBI:15377; formula H2O, charge 0; SMILES O
- kaempferol 4'-O-phosphate [kaempferol 4'-O-phosphate(4-)]: CHEBI:747511; formula C15H7O9P, charge -4
- AMP [adenosine 5'-monophosphate(2−)]: CHEBI:456215; formula C10H12N5O7P, charge -2; SMILES Nc1ncnc2c1ncn2[C@@H]1O[C@H](COP(=O)([O-])[O-])[C@@H](O)[C@H]1O
- phosphate [hydrogenphosphate]: CHEBI:43474; formula HO4P, charge -2; SMILES O=P([O-])([O-])O
- 3 x H(+) [hydron]: CHEBI:15378; formula H, charge 1; SMILES [H+]
Status: approved, chemically balanced.

Literature: PMID:36084586

These participants make up RHEA:87931: kaempferol + ATP + H2O = kaempferol 4'-O-phosphate + AMP + phosphate + 3 H(+)
Cross-references: MetaCyc RXN-25718
Comment: Published in: Hsu, C., Tsai, H.Y., Chen, S.D., Chang, C.F. and Su, N.W. Molecular insights into a promiscuous dikinase catalyzing monophosphorylation of structurally diverse natural polyphenols. ACS Catalysis 15 (2025) 13179–13191. DOI:10.1021/acscatal.5c03147
